RHEA:87471: roxithromycin + GTP = roxithromycin 2'-O-phosphate + GDP + H(+)

Participants:
- roxithromycin [roxithromycin(1+)]: CHEBI:747780; formula C41H77N2O15, charge 1
- GTP [GTP(4−)]: CHEBI:37565; formula C10H12N5O14P3, charge -4; SMILES Nc1nc2c(ncn2[C@@H]2O[C@H](COP(=O)([O-])OP(=O)([O-])OP(=O)([O-])[O-])[C@@H](O)[C@H]2O)c(=O)[nH]1
- roxithromycin 2'-O-phosphate [roxithromycin 2'-O-phosphate(1-)]: CHEBI:747781; formula C41H76N2O18P, charge -1
- GDP [GDP(3−)]: CHEBI:58189; formula C10H12N5O11P2, charge -3; SMILES Nc1nc2c(ncn2[C@@H]2O[C@H](COP(=O)([O-])OP(=O)([O-])[O-])[C@@H](O)[C@H]2O)c(=O)[nH]1
- H(+) [hydron]: CHEBI:15378; formula H, charge 1; SMILES [H+]
Status: approved, chemically balanced.

Enzymes curated in Swiss-Prot (1 proteins, 1 organisms):
- Escherichia coli O83:H1 (strain NRG 857C / AIEC): mphB, Macrolide 2'-phosphotransferase II protein MphB (A0A0H3EUF3; curator inference; PMID:29317655)

Literature: PMID:29317655
